fasudil
Homo sapiens, Comparative Toxicogenomics Database, MeSH C049347

Fasudil results in decreased expression of mRNA:
- ARHGEF11, CFL1, RHOA, ROCK1 (PMID 26172442)

Fasudil results in decreased activity of protein:
- PKN2, RPS6KA1, RPS6KA5, RPS6KB1 (PMID 10998351)

Fasudil results in decreased expression of protein:
- ARHGEF11, RHOA, ROCK1 (PMID 26172442)

Fasudil results in increased expression of protein:
- SLC12A2 (PMID 21474433)

Interactions in context:
- fasudil results in decreased expression of and results in decreased phosphorylation of CFL1 protein (PMID 26172442)
- fasudil inhibits the reaction [lipopolysaccharide, Escherichia coli O111 B4 results in increased expression of IL1B protein] (PMID 30924981)
- fasudil inhibits the reaction [Paraquat results in increased secretion of IL1B protein] (PMID 30088170)
- fasudil inhibits the reaction [lipopolysaccharide, Escherichia coli O111 B4 results in increased expression of IL6 protein] (PMID 30924981)
- fasudil inhibits the reaction [Paraquat results in increased secretion of IL6 protein] (PMID 30088170)
- fasudil inhibits the reaction [lipopolysaccharide, Escherichia coli O111 B4 results in increased phosphorylation of NFKBIA protein] (PMID 30924981)
- fasudil inhibits the reaction [lipopolysaccharide, Escherichia coli O111 B4 results in increased phosphorylation of RELA protein] (PMID 30924981)
- fasudil inhibits the reaction [lipopolysaccharide, Escherichia coli O111 B4 results in increased expression of RHO mRNA] (PMID 30924981)
- fasudil inhibits the reaction [lipopolysaccharide, Escherichia coli O111 B4 results in increased expression of RHO protein] (PMID 30924981)
- fasudil inhibits the reaction [Paraquat results in increased expression of RHO protein] (PMID 30088170)
- fasudil inhibits the reaction [lipopolysaccharide, Escherichia coli O111 B4 results in increased expression of ROCK1 mRNA] (PMID 30924981)
- fasudil inhibits the reaction [lipopolysaccharide, Escherichia coli O111 B4 results in increased expression of ROCK1 protein] (PMID 30924981)
- fasudil inhibits the reaction [Paraquat results in increased expression of ROCK1 protein] (PMID 30088170)
- fasudil inhibits the reaction [lipopolysaccharide, Escherichia coli O111 B4 results in increased expression of ROCK2 mRNA] (PMID 30924981)
- fasudil inhibits the reaction [lipopolysaccharide, Escherichia coli O111 B4 results in increased expression of ROCK2 protein] (PMID 30924981)
- fasudil inhibits the reaction [Paraquat results in decreased expression of TJP1 protein] (PMID 30088170)
- fasudil inhibits the reaction [lipopolysaccharide, Escherichia coli O111 B4 results in increased expression of TNF protein] (PMID 30924981)
- fasudil inhibits the reaction [Paraquat results in increased secretion of TNF protein] (PMID 30088170)
- fasudil inhibits the reaction [Oxygen deficiency results in increased expression of TRPC1 protein] (PMID 30831131)
- fasudil inhibits the reaction [Oxygen deficiency results in increased expression of TRPC6 protein] (PMID 30831131)

Effects on cell and tissue processes:
- fasudil results in increased apoptotic process, in Umbilical Veins, Endothelial Cells, Cells, Cultured (PMID 11839765)
- fasudil inhibits the reaction [[1-oleoyl-2-acetylglycerol co-treated with Oxygen deficiency] results in increased calcium ion import], in Pulmonary Artery, Myocytes, Smooth Muscle, Cell Line (PMID 30831131)
- fasudil inhibits the reaction [[cyclopiazonic acid co-treated with Oxygen deficiency] results in increased calcium ion import], in Pulmonary Artery, Myocytes, Smooth Muscle, Cell Line (PMID 30831131)
- fasudil inhibits the reaction [Paraquat results in decreased cellular metabolic process], in Lung, Microvessels, Endothelial Cells (PMID 30088170)
- [Benzoates analog results in increased susceptibility to fasudil] which results in increased negative regulation of cell population proliferation, in Myeloid Cells, Cell Line, Tumor (PMID 29472718)
- fasudil results in decreased sarcomere organization, in Pluripotent Stem Cells, Myocytes, Cardiac (PMID 31533062)
